AT1G74210, glycerophosphoryl diester phosphodiesterase (Arabidopsis thaliana)
============================================================

Lipid-related gene in the LIPID MAPS Proteome Database (LMP010425). Gene ID 843761. UniProt Q9C907.

Synonyms: F1O17.12; F1O17_12
Alternate names: glycerophosphoryl diester phosphodiesterase
EC Number: 3.1.4.46
Catalytic Activity: A glycerophosphodiester + H(2)O = an alcohol + sn-glycerol 3-phosphate. {ECO:0000250 UniProtKB:Q9SGA2}.
Induction: By phosphate starvation. {ECO:0000269 PubMed:21323773}.
Similarity: Belongs to the glycerophosphoryl diester phosphodiesterase family. {ECO:0000305}.
Similarity: Contains 1 GP-PDE domain. {ECO:0000255}.
Subcellular Location: Secreted, cell wall {ECO:0000303 PubMed:14750903}. Vacuole {ECO:0000303 PubMed:14750903}.
Tissue Specificity: Expressed in roots, rosette and cauline leaves, stems, flowers and siliques. {ECO:0000269 PubMed:21323773}.
KEGG pathways: Glycerophospholipid metabolism
BioCyc pathways: glycerol and glycerophosphodiester degradation; glycerophosphodiester degradation
GO function: glycerophosphodiester phosphodiesterase activity (IEA)
GO process: glycerol metabolic process (IEA); lipid metabolic process (IEA)
GO component: vacuole (IDA)
Domains: Glycerophosphoryl diester phosphodiesterase; PLC-like phosphodiesterase, TIM beta/alpha-barrel domain